MNXR179994: L-1-Pyrroline-3-hydroxy-5-carboxylate:NADP+ oxidoreductase

Reaction: (4S)-4-hydroxy-L-glutamate + ADP + NADPH = (3R,5S)-1-pyrroline-3-hydroxy-5-carboxylate + NADP(+) + 2 H2O
Not balanced or not checked.
Compounds:
- (4S)-4-hydroxy-L-glutamate (MNXM1371442; chebi:6331), C5H8NO5, charge -1, SMILES [NH3+][C@@H](C[C@@H](O)C(=O)[O-])C(=O)[O-]
- ADP (MNXM40333; chebi:456216), C10H12N5O10P2, charge -3, SMILES NC1=NC=NC2=C1N=CN2[C@@H]1O[C@H](COP(=O)([O-])OP(=O)([O-])[O-])[C@@H](O)[C@H]1O
- NADPH (MNXM738702; chebi:57783), C21H26N7O17P3, charge -4, SMILES NC(=O)C1=CN([C@@H]2O[C@H](COP(=O)([O-])OP(=O)([O-])OC[C@H]3O[C@@H](N4C=NC5=C4N=CN=C5N)[C@H](OP(=O)([O-])[O-])[C@@H]3O)[C@@H](O)[C@H]2O)C=CC1
- (3R,5S)-1-pyrroline-3-hydroxy-5-carboxylate (MNXM1372469; chebi:62612), C5H6NO3, charge -1, SMILES O=C([O-])[C@@H]1C[C@@H](O)C=N1
- NADP(+) (MNXM5; chebi:58349), C21H25N7O17P3, charge -3, SMILES NC(=O)C1=CC=C[N+]([C@@H]2O[C@H](COP(=O)([O-])OP(=O)([O-])OC[C@H]3O[C@@H](N4C=NC5=C4N=CN=C5N)[C@H](OP(=O)([O-])[O-])[C@@H]3O)[C@@H](O)[C@H]2O)=C1
- H2O (WATER; mnx:WATER), H2O, charge 0, SMILES [H]O[H]
EC numbers: 1.5.1.12 (Transferred entry: 1.2.1.88)

The same reaction in each source database:
- ModelSEED rxn31683 (L-1-Pyrroline-3-hydroxy-5-carboxylate:NADP+ oxidoreductase; R04445_c): 2 H2O + NADP + 3-Hydroxy-L-1-pyrroline-5-carboxylate = NADPH + ADP + L-erythro-4-Hydroxyglutamate
